Oxyayanin B (cpd07005) in ModelSEED biochemistry

formula C18H16O8, charge 0, mass 360.0; SMILES COc1ccc(-c2oc3cc(OC)c(O)c(O)c3c(=O)c2OC)cc1O; InChIKey UQBUUCDVKDSHCE-UHFFFAOYSA-N

Synonyms: 3,7,4'-trimethylquercetagetin; 6-hydroxy-3,7,4'-trimethylquercetin; Oxyanin B

KEGG C10116; MetaCyc CPD-14857

Formed in:
- O2 + 2-Oxoglutarate + 3,7,4'-Tri-O-methylquercetin => CO2 + Succinate + H+ + Oxyayanin B (rxn41587)
- S-Adenosyl-L-methionine + 3',4',5,6-Tetrahydroxy-3,7-dimethoxyflavone <=> S-Adenosyl-homocysteine + H+ + Oxyayanin B (rxn46902)
Consumed in:
- UDP-glucose + Oxyayanin B <=> UDP + H+ + 3,7,4'-trimethylquercetagetin 3'-O-beta-D-glucoside (rxn43826)
- S-Adenosyl-L-methionine + Oxyayanin B <=> S-Adenosyl-homocysteine + H+ + 3,6,7,4'-tetramethylquercetagetin (rxn45340)